Expression features of cysteine and methionine metabolism pathway genes
Dissection of the style’s response to pollination using transcriptome profiling in self-compatible (Solanum pimpinellifolium) and self-incompatible (Solanum chilense) tomato species. Panfeng Zhao, et al. BMC Plant Biol. 2015;15:119. PMC4431037, Figure 5

Expression features of cysteine and methionine metabolism pathway genes. Red boxes represent tomato genes that were identified as differentially expressed in SI compared with pollinated and unpollinated styles. Light green boxes represent genes that have been previously identified in tomatoes. White boxes represent genes that belong to the KEGG pathway, but have not been identified in tomatoes until now.

Text mining of the figure suggests these Homo sapiens genes: IGLL1
